EC 3.1.3.84: ADP-ribose 1''-phosphate phosphatase

Other names: Appr1p phosphatase
Class: Hydrolases (EC 3.-.-.-) > Acting on ester bonds (EC 3.1.-.-) > Phosphoric monoester hydrolases (EC 3.1.3.-)
Reaction catalysed:
- ADP-alpha-D-ribose 1''-phosphate + H2O = ADP-D-ribose + phosphate
Rhea reactions: ADP-alpha-D-ribose 1''-phosphate + H2O = ADP-D-ribose + phosphate (RHEA:25029)
Comments:
- The enzyme is highly specific for ADP-D-ribose 1''-phosphate.
- Involved together with EC 3.1.4.37 in the breakdown of adenosine diphosphate ribose 1'',2''-cyclic phosphate (Appr>p), a by-product of tRNA splicing.
- Formerly EC 3.1.3.n2.
Cofactors recorded on its proteins: Mg(2+) (1), Mn(2+) (1)

Swiss-Prot proteins (19 in 18 organisms):
- Aspergillus clavatus (strain ATCC 1007 / CBS 513.65 / DSM 816 / NCTC 3887 / NRRL 1 / QM 1276 / 107): poa1 (A1CNH7)
- Aspergillus fischeri (strain ATCC 1020 / DSM 3700 / CBS 544.65 / FGSC A1164 / JCM 1740 / NRRL 181 / WB 181) (Neosartorya fischeri): poa1 (A1D1B7)
- Aspergillus fumigatus (strain ATCC MYA-4609 / CBS 101355 / FGSC A1100 / Af293) (Neosartorya fumigata): poa1 (Q4WRE8)
- Aspergillus oryzae (strain ATCC 42149 / RIB 40) (Yellow koji mold): poa1 (Q2UQY2)
- Candida albicans (strain SC5314 / ATCC MYA-2876) (Yeast): POA1 (Q5A1V3)
- Candida glabrata (strain ATCC 2001 / BCRC 20586 / JCM 3761 / NBRC 0622 / NRRL Y-65 / CBS 138) (Yeast) (Nakaseomyces glabratus): POA1 (Q6FXN3)
- Chaetomium globosum (strain ATCC 6205 / CBS 148.51 / DSM 1962 / NBRC 6347 / NRRL 1970) (Soil fungus): POA1 (Q2GV19)
- Chikungunya virus (strain S27-African prototype) (CHIKV): Q8JUX6
- Debaryomyces hansenii (strain ATCC 36239 / CBS 767 / BCRC 21394 / JCM 1990 / NBRC 0083 / IGC 2968) (Yeast) (Torulaspora hansenii): POA1 (Q6BPN4)
- Histoplasma mississippiense (Darling's disease fungus): POA1 (A6QXU0)
- Lodderomyces elongisporus (strain ATCC 11503 / CBS 2605 / JCM 1781 / NBRC 1676 / NRRL YB-4239) (Yeast) (Saccharomyces elongisporus): POA1 (A5E287)
- Meyerozyma guilliermondii (strain ATCC 6260 / CBS 566 / DSM 6381 / JCM 1539 / NBRC 10279 / NRRL Y-324) (Yeast) (Candida guilliermondii): POA1 (A5DR03)
- Parastagonospora nodorum (strain SN15 / ATCC MYA-4574 / FGSC 10173) (Glume blotch fungus) (Phaeosphaeria nodorum): POA1 (Q0UHC0)
- Saccharomyces cerevisiae (strain ATCC 204508 / S288c) (Baker's yeast): POA1 (P38218), YMR087W (Q04299)
- Saccharomyces cerevisiae (strain YJM789) (Baker's yeast): POA1 (A6ZKW8)
- Scheffersomyces stipitis (strain ATCC 58785 / CBS 6054 / NBRC 10063 / NRRL Y-11545) (Yeast) (Pichia stipitis): POA1 (A3LZD1)
- Vanderwaltozyma polyspora (strain ATCC 22028 / DSM 70294 / BCRC 21397 / CBS 2163 / NBRC 10782 / NRRL Y-8283 / UCD 57-17) (Kluyveromyces polysporus): POA1 (A7TJY9)
- Yarrowia lipolytica (strain CLIB 122 / E 150) (Yeast) (Candida lipolytica): POA1 (Q6CHN5)
